RPL14A (SGD:S000001489)
Organism: Saccharomyces cerevisiae S288C
Type: Gene Ontology causal activity model

Annotated activities:
- RPL14A has RNA binding [PMID 6337137]
- RPL14A acts in macroautophagy [PMID 19793921]
- RPL14A acts in cytoplasmic translation [PMID 11983894]
- RPL14A has structural constituent of ribosome [PMID 11983894]
Other statements:
- RPL14A (part of cytosolic large ribosomal subunit) [PMID 11983894]